Avermectin B1a monosaccharide (cpd08778) in ModelSEED biochemistry

formula C41H60O11, charge 0, mass 728.0; SMILES CCC(C)[C@H]1O[C@]2(C=C[C@@H]1C)C[C@@H]1C[C@@H](C/C=C(\C)[C@@H](O[C@H]3C[C@H](OC)[C@@H](O)[C@H](C)O3)[C@@H](C)/C=C/C=C3\CO[C@@H]4[C@H](O)C(C)=C[C@@H](C(=O)O1)[C@]34O)O2; InChIKey ZBVWYDMYMRLKIV-QRPTXGNISA-N

KEGG C11981

Formed in:
- dTDP-L-oleandrose + Avermectin B1a aglycone <=> H+ + dTDP + Avermectin B1a monosaccharide (rxn04349, EC 2.4.1.-)
Consumed in:
- dTDP-L-oleandrose + Avermectin B1a monosaccharide <=> H+ + dTDP + Avermectin B1a (rxn04350, EC 2.4.1.-)